IL-1BR1 signaling pathway
The Many Roles of Ubiquitin in NF-κB Signaling. Gilles Courtois, et al. Biomedicines. 2018 Jun;6(2):43. PMC6027159, F8

IL-1βR1 signaling pathway. Components and mechanisms ensuring signal transduction in this pathway are depicted, with black arrows indicating ubiquitination processes and grey arrows phosphorylation. M1- and K63-linked polyubiquitination is indicated with yellow and green hexagons, respectively. See text for details.

Automatic matches of the figure's words to Homo sapiens gene names (unchecked): IL1B, MYD88, TIRAP, SHARPIN, IRAK1, TRAF6, TAB1, TAB2, TAB3
